MNXR152046: UDPglucose:(25S)-5beta-spirostan-3beta-ol3-O-beta-glucosyltransferase

Reaction: UDP + Asparagoside A = UDP-alpha-D-glucose + (25S)-5beta-spirostan-3beta-ol
Not balanced or not checked.
Compounds:
- UDP (MNXM1102128; chebi:58223), C9H11N2O12P2, charge -3, SMILES O=C1C=CN([C@@H]2O[C@H](COP(=O)([O-])OP(=O)([O-])[O-])[C@@H](O)[C@H]2O)C(=O)N1
- Asparagoside A (MNXM735812; seedM:cpd05783)
- UDP-alpha-D-glucose (MNXM1364019; chebi:58885), C15H22N2O17P2, charge -2, SMILES O=C1C=CN([C@@H]2O[C@H](COP(=O)([O-])OP(=O)([O-])O[C@H]3O[C@H](CO)[C@@H](O)[C@H](O)[C@H]3O)[C@@H](O)[C@H]2O)C(=O)N1
- (25S)-5beta-spirostan-3beta-ol (MNXM3741; chebi:15578), C27H44O3, charge 0, SMILES C[C@H]1CC[C@@]2(OC1)O[C@H]1C[C@H]3[C@@H]4CC[C@@H]5C[C@@H](O)CC[C@]5(C)[C@H]4CC[C@]3(C)[C@H]1[C@@H]2C

The same reaction in each source database:
- ModelSEED rxn14076 (UDPglucose:(25S)-5beta-spirostan-3beta-ol3-O-beta-glucosyltransferase): UDP-glucose + Sarsasapogenin = UDP + Asparagoside A
